(+)-sesaminol 2-O-beta-D-gentiobioside (cpd34259) in ModelSEED biochemistry

formula C32H38O17, charge 0, mass 694.642; SMILES OC[C@H]1O[C@@H](OC[C@H]2O[C@@H](Oc3cc4c(cc3[C@H]3OC[C@H]5[C@@H]3CO[C@@H]5c3ccc5c(c3)OCO5)OCO4)[C@H](O)[C@@H](O)[C@@H]2O)[C@H](O)[C@@H](O)[C@@H]1O; InChIKey YIGQNWGFLQZODP-SFMWUWOUSA-N

Synonyms: (+)-sesaminol 2-O-beta-D-glucosyl (1->6)-O-beta-D-glucoside

MetaCyc CPD-14839

Formed in:
- UDP-glucose + (+)-sesaminol 2-O-beta-D-glucoside <=> UDP + H+ + (+)-sesaminol 2-O-beta-D-gentiobioside (rxn47697)
Consumed in:
- UDP-glucose + (+)-sesaminol 2-O-beta-D-gentiobioside <=> UDP + H+ + (+)-sesaminol 2-O-beta-D-gentiotrioside (rxn41579)
- UDP-glucose + (+)-sesaminol 2-O-beta-D-gentiobioside <=> UDP + H+ + (+)-sesaminol 2-O-beta-D-glucosyl (1->2)-O-[beta-D-glucosyl (1->6)]-beta-D-glucoside (rxn47887)